Azinphosmethyl
Gallus gallus, Comparative Toxicogenomics Database, MeSH D001387

Interactions in context:
- Azinphosmethyl inhibits the reaction [[6-fluorotestosterone co-treated with Norgestrel] binds to and results in increased activity of AR protein] (PMID 33049310)
- Azinphosmethyl binds to and results in increased activity of ESR1 protein (PMID 33049310)
